One subsystem of iCHOv1, a genome-scale metabolic model of Cricetulus griseus: 25 reactions and 8 genes.

reaction | equation | compartment | EC | gene rule | PMID
RN0020 | Benzpyrene + H+ + NADPH + O2 => Benzo[a]pyrene-2,3-oxide + H2O + NADP+ | cytosol | - | - | -
RN0021 | Benzo[a]pyrene-2,3-oxide + H2O <=> Benzo[a]pyrene-2,3-diol | cytosol | - | - | -
RN0020 | Benzpyrene + H+ + NADPH + O2 => Benzo[a]pyrene-2,3-oxide + H2O + NADP+ | endoplasmic reticulum | - | - | -
RN0021 | Benzo[a]pyrene-2,3-oxide + H2O <=> Benzo[a]pyrene-2,3-diol + 2 H+ | endoplasmic reticulum | - | - | -
RN0021 | Benzo[a]pyrene-2,3-oxide + H2O <=> Benzo[a]pyrene-2,3-diol + 2 H+ | peroxisome/glyoxysome | - | - | -
RN0022 | Benzo[a]pyrene-4,5-oxide + H2O <=> Benzo[a]pyrene-4,5-diol | cytosol | - | Ephx2 | -
RN0022 | Benzo[a]pyrene-4,5-oxide + H2O <=> Benzo[a]pyrene-4,5-diol + 2 H+ | endoplasmic reticulum | - | LOC100758590 | -
RN0022 | Benzo[a]pyrene-4,5-oxide + H2O <=> Benzo[a]pyrene-4,5-diol + 2 H+ | peroxisome/glyoxysome | - | Ephx2 | -
RN0023 | Benzo[a]pyrene-9,10-oxide + H2O <=> Benzo[a]pyrene-9,10-diol | cytosol | - | Ephx2 | -
RN0023 | Benzo[a]pyrene-9,10-oxide + H2O <=> Benzo[a]pyrene-9,10-diol + 2 H+ | endoplasmic reticulum | - | LOC100758590 | -
RN0023 | Benzo[a]pyrene-9,10-oxide + H2O <=> Benzo[a]pyrene-9,10-diol + 2 H+ | peroxisome/glyoxysome | - | Ephx2 | -
RN0027 | 7,12-Dimethylbenz[a]anthracene + 3 H+ + NADPH + O2 => 7,12-Dimethylbenz[a]anthracene-3,4-oxide + H2O + NADP+ | cytosol | - | - | -
RN0028 | 7,12-Dimethylbenz[a]anthracene-3,4-oxide + H2O <=> 7,12-Dimethylbenz[a]anthracene-3,4-diol | cytosol | - | Ephx2 | -
RN0029 | 7,12-Dimethylbenz[a]anthracene-3,4-diol + NADPH + O2 => 7,12-Dimethylbenz[a]anthracene-3,4-diol-1,2-epoxide + H2O + H+ + NADP+ | cytosol | - | - | -
RN0027 | 7,12-Dimethylbenz[a]anthracene + 3 H+ + NADPH + O2 => 7,12-Dimethylbenz[a]anthracene-3,4-oxide + H2O + NADP+ | endoplasmic reticulum | - | (LOC100755851 or LOC100759241 or LOC100751269 or LOC100754177) and Por | -
RN0028 | 7,12-Dimethylbenz[a]anthracene-3,4-oxide + H2O <=> 7,12-Dimethylbenz[a]anthracene-3,4-diol | endoplasmic reticulum | - | LOC100758590 | -
RN0029 | 7,12-Dimethylbenz[a]anthracene-3,4-diol + NADPH + O2 => 7,12-Dimethylbenz[a]anthracene-3,4-diol-1,2-epoxide + H2O + H+ + NADP+ | endoplasmic reticulum | - | (LOC100755851 or LOC100759241 or LOC100751269 or LOC100766524 or LOC100754177) and Por | -
RN0028 | 7,12-Dimethylbenz[a]anthracene-3,4-oxide + H2O <=> 7,12-Dimethylbenz[a]anthracene-3,4-diol | peroxisome/glyoxysome | - | Ephx2 | -
RN0030 | Dibenzo[a,l]pyrene + 3 H+ + NADPH + O2 => Dibenzo[a,l]pyrene-11,12-epoxide + H2O + NADP+ | cytosol | - | - | -
RN0031 | Dibenzo[a,l]pyrene-11,12-epoxide + H2O <=> Dibenzo[a,l]pyrene-11,12-diol | cytosol | - | Ephx2 | -
RN0032 | Dibenzo[a,l]pyrene-11,12-diol + NADPH + O2 => Dibenzo[a,l]pyrene-11,12-diol-13,14-epoxide + H2O + H+ + NADP+ | cytosol | - | - | -
RN0030 | Dibenzo[a,l]pyrene + 3 H+ + NADPH + O2 => Dibenzo[a,l]pyrene-11,12-epoxide + H2O + NADP+ | endoplasmic reticulum | - | (LOC100755851 or LOC100751269 or LOC100754177) and Por | -
RN0031 | Dibenzo[a,l]pyrene-11,12-epoxide + H2O <=> Dibenzo[a,l]pyrene-11,12-diol | endoplasmic reticulum | - | LOC100758590 | -
RN0032 | Dibenzo[a,l]pyrene-11,12-diol + NADPH + O2 => Dibenzo[a,l]pyrene-11,12-diol-13,14-epoxide + H2O + H+ + NADP+ | endoplasmic reticulum | - | (LOC100754177 or LOC100755851 or LOC100759241 or LOC100751269 or LOC100766524) and Por | -
RN0031 | Dibenzo[a,l]pyrene-11,12-epoxide + H2O <=> Dibenzo[a,l]pyrene-11,12-diol | peroxisome/glyoxysome | - | Ephx2 | -

Subsystem: XENOBIOTICS METABOLISM